MNXR161676: Phospholipid: diacylglycerol acyltransferase (14:0/20:5(5Z,8Z,11Z,14Z,17Z)/18:2(9Z,12Z))

Reaction: 1,2-Diacyl-sn-glycerol(14:0/20:5(5Z,8Z,11Z,14Z,17Z)) (MNXM1091508) + Phosphatidylcholine(14:0/18:2(9Z,12Z)) (MNXM1093707) = 1-14:0-2-lysophosphatidylcholine (MNXM1091648) + Triacylglycerol (14:0/20:5(5Z,8Z,11Z,14Z,17Z)/18:2(9Z,12Z)) (MNXM1094166)
Not balanced or not checked.

The same reaction in each source database:
- BiGG PLDAGAT_MYRS_EPA_LNA_PC_1_c (Phospholipid: diacylglycerol acyltransferase (14:0/20:5(5Z,8Z,11Z,14Z,17Z)/18:2(9Z,12Z))): 1-14:0-2-lysophosphatidylcholine + Triacylglycerol (14:0/20:5(5Z,8Z,11Z,14Z,17Z)/18:2(9Z,12Z)) = 1,2-Diacyl-sn-glycerol(14:0/20:5(5Z,8Z,11Z,14Z,17Z)) + Phosphatidylcholine(14:0/18:2(9Z,12Z))
